Type: chemical
Organism: Homo sapiens

Targets:
[this chemical] down-regulates TGFBR1 by chemical inhibition. Other

Regulator: SB 431542
Identifier: CHEBI:91108